Copper
Platichthys flesus, Comparative Toxicogenomics Database, MeSH D003300

Interactions in context:
- [Zinc co-treated with Copper co-treated with Lead co-treated with Chromium co-treated with Polychlorinated Biphenyls co-treated with DDT] affects the activity of CAT protein (PMID 15642630)
- [Zinc co-treated with Copper co-treated with Lead co-treated with Chromium co-treated with Polychlorinated Biphenyls co-treated with DDT] affects the activity of SOD1 protein (PMID 15642630)
- [Zinc co-treated with Copper co-treated with Lead co-treated with Chromium co-treated with Polychlorinated Biphenyls co-treated with DDT] affects the activity of SOD2 protein (PMID 15642630)
